# (Gal)2 (GalNAc)1 (Glc)1 (Neu5Ac)1
KEGG glycan G12311

[Properties]
  Mass: 998.9
  Composition: (Gal)2 (GalNAc)1 (Glc)1 (Neu5Ac)1

[Cross-references]
  CCSD
  GlyTouCan: G14633CL
  JCGGDB: JCGG-STR015947
